ch25h, cholesterol 25-hydroxylase (Danio rerio)
===============================================

Lipid-related gene in the LIPID MAPS Proteome Database (LMP011916). Gene ID 494109. UniProt Q5PRC0.

Synonyms: zgc:101688
GO function: iron ion binding (IEA); oxidoreductase activity (IEA)
GO process: fatty acid biosynthetic process (IEA)
Domains: Fatty_acid_hydroxylase